MNXR149291: quinine,[reduced NADPH---hemoprotein reductase]:oxygen oxidoreductase

Reaction: quinine + [Reduced NADPH---hemoprotein reductase] + O2 = [Oxidized NADPH---hemoprotein reductase] + 3-hydroxyquinine + H2O
Not balanced or not checked.
Compounds:
- quinine (MNXM2862; chebi:137041), C20H25N2O2, charge 1, SMILES C=C[C@H]1C[N@@H+]2CC[C@H]1C[C@H]2[C@H](O)C1=CC=NC2=C1C=C(OC)C=C2
- [Reduced NADPH---hemoprotein reductase] (MNXM728239; keggC:C03024)
- O2 (MNXM735438; chebi:15379), O2, charge 0, SMILES O=O
- [Oxidized NADPH---hemoprotein reductase] (MNXM729103; keggC:C03161)
- 3-hydroxyquinine (MNXM735184; chebi:58234), C20H25N2O3, charge 1, SMILES C=C[C@@]1(O)C[N@@H+]2CC[C@H]1C[C@H]2[C@H](O)C1=CC=NC2=C1C=C(OC)C=C2
- H2O (WATER; mnx:WATER), H2O, charge 0, SMILES [H]O[H]
EC numbers: 1.14.14.55 (quinine 3-monooxygenase)

The same reaction in each source database:
- KEGG R05727 (quinine,[reduced NADPH---hemoprotein reductase]:oxygen oxidoreductase): Quinine + [Reduced NADPH---hemoprotein reductase] + Oxygen <=> 3-Hydroxyquinine + [Oxidized NADPH---hemoprotein reductase] + H2O
